Caption: Schematic representation of the hypothetical mechanism of action of the identified SNP-microbiota associations. (a) rs131659 is associated with increased bacterial arginine/polyamine biosynthesis pathway, where arginine is converted to polyamines; by increasing permeability and inflammation, polyamines could play a role in CeD manifestation. (b) rs11867190 SNP is associated with CeD; increased production of L-lysine amino acid in the celiac intestine could be an adaptation of gut bacteria to counteract the activity of type 2 transglutaminase (TG2), which converts glutamines into glutamates; impaired TG2 activity would prevent the increase in the affinity of gliadin peptides for HLA-DQ2/8 receptors. HLA, human leukocyte antigen.
Paper: A Two-Sample Mendelian Randomization Analysis Investigates Associations Between Gut Microbiota and Celiac Disease. Iraia García-Santisteban, et al. Nutrients. 2020 May;12(5):1420. PMC7284592, F3
Pathway figure: Hypothetical mechanism of action of the identified SNP-microbiota associations
